A pathway curated in 1 organisms.

Sub-pathway: germacradienol from farnesyl diphosphate
Step 1 of 1:
- Germacradienol/geosmin synthase (EC 4.2.3.22, 4.2.3.75, 4.1.99.16), 1 protein: (2E,6E)-farnesyl diphosphate + H2O = (1E,4S,5E,7R)-germacra-1(10),5-dien-11-ol + diphosphate; (1E,4S,5E,7R)-germacra-1(10),5-dien-11-ol + H2O = (-)-geosmin + acetone; (2E,6E)-farnesyl diphosphate = (-)-germacrene D + diphosphate

Pathway: germacradienol biosynthesis (sesquiterpene biosynthesis).
